Isopentenyl diphosphate biosynthesis via DXP pathway in Alkalilimnicola ehrlichii (strain ATCC BAA-1101 / DSM 17681 / MLHE-1)

Class: Isoprenoid biosynthesis

Sub-pathway: isopentenyl diphosphate from 1-deoxy-D-xylulose 5-phosphate
Step 3 of 6: 4-diphosphocytidyl-2-C-methyl-D-erythritol kinase, gene ispE (Mlg_0282), UniProt Q0AC00, EC 2.7.1.148
  4-CDP-2-C-methyl-D-erythritol + ATP = 4-CDP-2-C-methyl-D-erythritol 2-phosphate + ADP + H(+) [RHEA:18437]
  Function: Catalyzes the phosphorylation of the position 2 hydroxy group of 4-diphosphocytidyl-2C-methyl-D-erythritol.
  Evidence for the pathway: by sequence model
Step 4 of 6: 2-C-methyl-D-erythritol 2,4-cyclodiphosphate synthase, gene ispF (Mlg_1836), UniProt Q0A7K7, EC 4.6.1.12
  4-CDP-2-C-methyl-D-erythritol 2-phosphate = 2-C-methyl-D-erythritol 2,4-cyclic diphosphate + CMP [RHEA:23864]
  Cofactors: a divalent metal cation
  Function: Involved in the biosynthesis of isopentenyl diphosphate (IPP) and dimethylallyl diphosphate (DMAPP), two major building blocks of isoprenoid compounds. Catalyzes the conversion of 4-diphosphocytidyl-2-C-methyl-D-erythritol 2-phosphate (CDP-ME2P) to 2-C-methyl-D-erythritol 2,4-cyclodiphosphate (ME-CPP) with a corresponding release of cytidine 5-monophosphate (CMP).
  Evidence for the pathway: by sequence model
